Vmn2r1 (MGI:MGI:3645892)
Organism: Mus musculus
Type: Gene Ontology causal activity model

Annotated activities:
- Vmn2r1 has G protein-coupled olfactory receptor activity; occurs in vomeronasal sensory neuron [mutant phenotype: PMID 29465786]
- Vmn2r1 acts causally upstream of or within neuron differentiation (occurs in vomeronasal sensory neuron) [mutant phenotype: PMID 29465786]
Other statements:
- Vmn2r1 (located in cell cortex (part of nasal cavity; part of neuron)) [direct assay: PMID 16805845]